Trimethoprim, Sulfamethoxazole Drug Combination
Homo sapiens, Comparative Toxicogenomics Database, MeSH D015662

Trimethoprim, Sulfamethoxazole Drug Combination results in increased secretion of protein modified form:
- INS (PMID 14714756)
